Pathway: GMP biosynthesis via salvage pathway
Organism: Edwardsiella ictaluri (strain 93-146)

Class: Purine metabolism

Sub-pathway: GMP from guanine
Step 1 of 1: Xanthine-guanine phosphoribosyltransferase, gene gpt (NT01EI_0912), UniProt C5B9M4, EC 2.4.2.-, 2.4.2.22
  guanine + 5-phospho-alpha-D-ribose 1-diphosphate => GMP + diphosphate [RHEA:25424]
  xanthine + 5-phospho-alpha-D-ribose 1-diphosphate => XMP + diphosphate [RHEA:10800]
  hypoxanthine + 5-phospho-alpha-D-ribose 1-diphosphate => IMP + diphosphate [RHEA:17973]
  Cofactors: Mg(2+)
  Location: Cell inner membrane; Peripheral membrane protein
  Evidence for the pathway: by sequence model
